hsa-miR-330-5p
Homo sapiens, miRTarBase

Content: experimentally tested microRNA to target interactions; genes are those of the organism named

Repressed targets with strong evidence (16):
- PRDM16 (PR/SET domain 16): Luciferase reporter assay, qRT-PCR, In situ hybridization; PMID 33517886
- PDIA3 (protein disulfide isomerase family A member 3): Western blot; PMID 27363653
- ETV4 (ETS variant transcription factor 4): Luciferase reporter assay, Western blotting, qRT-PCR (site UCAAGAAGGAGCCCCAGAGU); PMID 33760216
- PDE4B (phosphodiesterase 4B): Luciferase reporter assay, Microarray, qRT-PCR; PMID 27468165
- SACK1A (scaffolding CK1 anchoring protein A): Luciferase reporter assay, Western blotting, qRT-PCR, Immunocytochemistry (ICC); PMID 32010565
- PRKCA (protein kinase C alpha): Luciferase reporter assay, qRT-PCR (site UCCAGAUUAUAUCGCCCCAGAG); PMID 33061606
- ITGA5 (integrin subunit alpha 5): Luciferase reporter assay, qRT-PCR, Western blot; PMID 28336765
- PKM (pyruvate kinase M1/2): Luciferase reporter assay, Western blotting, qRT-PCR; PMID 31956955
- MUC1 (mucin 1, cell surface associated): Luciferase reporter assay, qRT-PCR, Western blot; PMID 26036346
- LINC01224 (long independently transcribed non-coding RNA 1224): Luciferase reporter assay, Western blotting, RNA-seq, Flow cytometry; PMID 31902747
- ENO1 (enolase 1): Luciferase reporter assay, Western blotting, Immunoprecipitaion (IP), qRT-PCR, In situ hybridization (site UAAAAAGCCUCAGUGACCCAUGAG); PMID 33176280
- SRF (serum response factor): Luciferase reporter assay, RNA-seq; PMID 31967986
- SEMA5A (semaphorin 5A): Luciferase reporter assay, Western blotting, Immunoprecipitaion (IP), qRT-PCR, In situ hybridization; PMID 33176280
- PDK1 (pyruvate dehydrogenase kinase 1): Luciferase reporter assay, qRT-PCR (site CUCACUCAGUGUGGCCCAGAGU); PMID 33061606
- TYR (tyrosinase): Western blot; PMID 27363653
- BACH1 (BTB domain and CNC homolog 1): Western blotting (site UUUAUGAUAAAAUGUAGUUGUCUCCAGAGCUUAAAUAU); PMID 32665904

Weak evidence from CLASH, PMID 23622248 (31):
- ANXA5 (annexin A5)
- ARRB2 (arrestin beta 2)
- BAD (BCL2 associated agonist of cell death)
- CARD11 (caspase recruitment domain family member 11)
- CCT3 (chaperonin containing TCP1 subunit 3)
- FTSJ3 (FtsJ RNA 2'-O-methyltransferase 3)
- HSPA1B (heat shock protein family A (Hsp70) member 1B)
- IP6K3 (inositol hexakisphosphate kinase 3)
- IRAK1 (interleukin 1 receptor associated kinase 1)
- IRS4 (insulin receptor substrate 4)
- KLHL9 (kelch like family member 9)
- LIF (LIF interleukin 6 family cytokine)
- MYRF (myelin regulatory factor)
- NHP2 (NHP2 ribonucleoprotein)
- PFAS (phosphoribosylformylglycinamidine synthase)
- PFKL (phosphofructokinase, liver type)
- POMGNT1 (protein O-linked mannose N-acetylglucosaminyltransferase 1 (beta 1,2-))
- PRKCSH (PRKCSH beta subunit of glucosidase II)
- PRRC2A (proline rich coiled-coil 2A)
- RANBP10 (RAN binding protein 10)
- RFT1 (RFT1 glycolipid translocator homolog)
- RPL4 (ribosomal protein L4)
- SPTBN2 (spectrin beta, non-erythrocytic 2)
- STX1B (syntaxin 1B)
- TRAPPC10 (trafficking protein particle complex subunit 10)
- TUFT1 (tuftelin 1)
- UBA2 (ubiquitin like modifier activating enzyme 2)
- VASP (vasodilator stimulated phosphoprotein)
- ZDHHC9 (zDHHC palmitoyltransferase 9)
- ZNF462 (zinc finger protein 462)
- ZYX (zyxin)

Weak evidence from HITS-CLIP, PMID 19536157 (9):
- LSM10 (LSM10, U7 small nuclear RNA associated)
- RPTN (repetin)
- ZNF154 (zinc finger protein 154)
- GYS1 (glycogen synthase 1)
- NUP98 (nucleoporin 98 and 96 precursor)
- PDE1B (phosphodiesterase 1B)
- STUM (stum, mechanosensory transduction mediator homolog)
- F9 (coagulation factor IX)
- FAM193A (family with sequence similarity 193 member A)

Weak evidence from HITS-CLIP, PMID 23313552 (5):
- EPG5 (ectopic P-granules 5 autophagy tethering factor)
- HNRNPA1 (heterogeneous nuclear ribonucleoprotein A1)
- HNRNPA1L2 (heterogeneous nuclear ribonucleoprotein A1 like 2)
- NAA30 (N-alpha-acetyltransferase 30, NatC catalytic subunit)
- NDEL1 (nudE neurodevelopment protein 1 like 1)

Weak evidence from HITS-CLIP, PMID 23824327 (27):
- A4GALT (alpha 1,4-galactosyltransferase (P1PK blood group))
- ACAP2 (ArfGAP with coiled-coil, ankyrin repeat and PH domains 2)
- BMP7 (bone morphogenetic protein 7)
- C1R (complement C1r)
- C8orf17 (chromosome 8 putative open reading frame 17)
- EPHB3 (EPH receptor B3)
- FAM167B (family with sequence similarity 167 member B)
- FAM216B (family with sequence similarity 216 member B)
- FBXL16 (F-box and leucine rich repeat protein 16)
- GDE1 (glycerophosphodiester phosphodiesterase 1)
- GOSR2 (golgi SNAP receptor complex member 2)
- GRWD1 (glutamate rich WD repeat containing 1)
- HOOK3 (hook microtubule tethering protein 3)
- KLK2 (kallikrein related peptidase 2)
- MACF1 (microtubule actin crosslinking factor 1)
- MAGEB4 (MAGE family member B4)
- MED18 (mediator complex subunit 18)
- METTL27 (methyltransferase like 27)
- MOCS3 (molybdenum cofactor synthesis 3)
- MTHFD2 (methylenetetrahydrofolate dehydrogenase (NADP+ dependent) 2, methenyltetrahydrofolate cyclohydrolase)
- PDE3A (phosphodiesterase 3A)
- POPDC1 (popeye domain cAMP effector 1)
- SLC27A4 (solute carrier family 27 member 4)
- SSBP2 (single stranded DNA binding protein 2)
- SYNRG (synergin gamma)
- TRPC4AP (transient receptor potential cation channel subfamily C member 4 associated protein)
- ULBP3 (UL16 binding protein 3)

Weak evidence from HITS-CLIP, PMID 27418678 (2):
FPR1 SEZ6

Weak evidence from HITS-CLIP, PMID 28735896 (3):
- BCAS3 (BCAS3 microtubule associated cell migration factor)
- ANXA6 (annexin A6)
- MYH15 (myosin heavy chain 15)

Weak evidence from PAR-CLIP, PMID 21572407 (4):
- AKT1 (AKT serine/threonine kinase 1)
- ARHGDIA (Rho GDP dissociation inhibitor alpha)
- PHF8 (PHD finger protein 8)
- SPTLC1 (serine palmitoyltransferase long chain base subunit 1)

Weak evidence from PAR-CLIP, PMID 22012620 (6):
- AR (androgen receptor)
- CALHM5 (calcium homeostasis modulator family member 5)
- PATZ1 (POZ/BTB and AT hook containing zinc finger 1)
- PEX5L (peroxisomal biogenesis factor 5 like)
- RBM47 (RNA binding motif protein 47)
- SORCS2 (sortilin related VPS10 domain containing receptor 2)

Weak evidence from PAR-CLIP, PMID 22100165 (3):
IHH POFUT1 ZNRF2

Weak evidence from PAR-CLIP, PMID 22291592 (1):
BCL11B

Weak evidence from PAR-CLIP, PMID 23446348 (5):
- ARL5B (ARF like GTPase 5B)
- RTL8A (retrotransposon Gag like 8A)
- TOMM5 (translocase of outer mitochondrial membrane 5)
- ZNF394 (zinc finger protein 394)
- ZNF772 (zinc finger protein 772)

Weak evidence from PAR-CLIP, PMID 23592263 (8):
DHX40 SLC47A1 ABCC6 UBE4A SF3B3 TBL1XR1 CCND1 CNNM4

Weak evidence from PAR-CLIP, PMID 24398324 (2):
KRAS, USH1G

Weak evidence from PAR-CLIP, PMID 26701625 (11):
PCGF3, RBM20, DAB2IP, MAFK, CTSA, CASTOR2, CLU, HLA-C, NF2, HMGA2, ZNF175
